A compound

[Properties]
Formula: C21H30O5
Exact mass: 362.2093
Mol weight: 362.46

[Reactions]
this compound + NAD+ <=> Cortisone + NADH + H+ (R02834, EC 1.1.1.-)
this compound + NADP+ <=> Cortisone + NADPH + H+ (R02836, EC 1.1.1.146)
Acetyl-CoA + this compound <=> CoA + Cortisol 21-acetate (R02837, EC 2.3.1.27)
21-Deoxycortisol + [Reduced NADPH---hemoprotein reductase] + Oxygen <=> this compound + [Oxidized NADPH---hemoprotein reductase] + H2O (R02838, EC 1.14.14.16)
3'-Phosphoadenylyl sulfate + this compound <=> Adenosine 3',5'-bisphosphate + Cortisol 21-sulfate (R02839, EC 2.8.2.18)
this compound + H+ + NADH <=> 11beta,17alpha,21-Trihydroxypregnenolone + NAD+ (R02840, EC 1.1.1.145, 5.3.3.1)
Dihydrocortisol + NADP+ <=> this compound + NADPH + H+ (R02841, EC 1.3.1.3)
11-Deoxycortisol + 2 Reduced ferredoxin + Oxygen + 2 H+ <=> this compound + 2 Oxidized ferredoxin + H2O (R02843, EC 1.14.15.4)

[Pathways]
Steroid hormone biosynthesis (map00140)
Metabolic pathways (map01100)
Neuroactive ligand-receptor interaction (map04080)
Cortisol synthesis and secretion (map04927)
Cushing syndrome (map04934)
Aldosterone-regulated sodium reabsorption (map04960)
Bile secretion (map04976)
Pathways in cancer (map05200)
Prostate cancer (map05215)
Glucocorticoid and mineralocorticoid receptor agonists/antagonists (map07225)

[Modules]
C21-Steroid hormone biosynthesis, progesterone => cortisol/cortisone (M00109)

[Networks]
Steroid hormone biosynthesis (nt06019)
Nuclear receptor signaling (cancer) (nt06227)
Prostate cancer (nt06272)
CRH-ACTH-cortisol signaling (nt06310)
Cushing syndrome (nt06360)

[Classification]
Compounds with biological roles > Steroids > 21-Carbon atoms > Pregnane derivatives
Compounds with biological roles > Hormones and transmitters > Steroid hormones > Glucocorticoids
Lipids > ST  Sterol lipids > ST02 Steroids > ST0203 C21 steroids (gluco/mineralocorticoids, progestogins) and derivatives

The compound described above: Cortisol
KEGG compound C00735
Also called: Hydrocortisone; 11beta,17alpha,21-Trihydroxy-4-pregnene-3,20-dione; Kendall's compound F; Reichstein's substance M

[Comment]
Same as: D00088

[Cross-references]
CAS: 50-23-7
PubChem: 3998
ChEBI: 17650 180955
LIPIDMAPS: LMST02030001
PDB-CCD: HCY[PDBj]
J-GLOBAL: J1.908I
